Organism: Rattus norvegicus (Rat)

Sub-pathway: S-adenosylmethioninamine from S-adenosyl-L-methionine
Step 1 of 1: S-adenosylmethionine decarboxylase proenzyme, gene Amd1, UniProt P17708, EC 4.1.1.50
  S-adenosyl-L-methionine + H(+) = S-adenosyl 3-(methylsulfanyl)propylamine + CO2 [RHEA:15981]
  Cofactors: pyruvate
  Function: Essential for biosynthesis of the polyamines spermidine and spermine. Promotes maintenance and self-renewal of embryonic stem cells, by maintaining spermine levels.

Pathway: S-adenosylmethioninamine biosynthesis (amine and polyamine biosynthesis) in Rattus norvegicus (Rat).
